KLF5 (KLF transcription factor 5)
Homo sapiens, CollecTRI2

Regulator class: DNA-binding transcription factor
Content: signed links from curated resources and from text mining of abstracts (ExTRI2); counts in brackets are statements of an increase or a decrease

Activated targets (130):
- MAP2K4 (mitogen-activated protein kinase kinase 4): ExTRI2; PMID 23633919
- AKT1 (AKT serine/threonine kinase 1): ExTRI2 (4 up, 0 down); PMID 37130837, 33516665, 16184550, 35302851
- MIR145 (microRNA 145): ExTRI2; PMID 29309750
- CCNA2 (cyclin A2): ExTRI2, NTNU Curated (2 up, 0 down); PMID 21566082
- PTK2 (protein tyrosine kinase 2): ExTRI2; PMID 35836107, 26786295
- CALB1 (calbindin 1): ExTRI2; PMID 37549230, 37192000
- VEGFA (vascular endothelial growth factor A): ExTRI2, NTNU Curated (3 up, 1 down); PMID 16102021, 18617520, 26544730, 25896712, 28109084
- CXCR4 (C-X-C motif chemokine receptor 4): ExTRI2, TRRUST (5 up, 0 down); PMID 19460858, 36224562, 33731701
- PLAT (plasminogen activator, tissue type): ExTRI2 (2 up, 0 down); PMID 26966581
- ISYNA1 (inositol-3-phosphate synthase 1): ExTRI2; PMID 11795310
- MMP2 (matrix metallopeptidase 2): ExTRI2; PMID 30473218
- FASN (fatty acid synthase): ExTRI2, TRRUST, GEREDB, NTNU Curated, DoRothEA_A (10 up, 0 down); PMID 18774944
- PTGES (prostaglandin E synthase): ExTRI2 (3 up, 0 down); PMID 23913682
- E2F3 (E2F transcription factor 3): ExTRI2, NTNU Curated (2 up, 0 down); PMID 21566082
- HMGB1 (high mobility group box 1): ExTRI2 (2 up, 0 down); PMID 36004694
- CXCL5 (C-X-C motif chemokine ligand 5): ExTRI2; PMID 35283273
- CDK1 (cyclin dependent kinase 1): ExTRI2, NTNU Curated (3 up, 0 down); PMID 17178721, 27856242, 24398687
- GDF15 (growth differentiation factor 15): ExTRI2 (3 up, 0 down); PMID 29773900
- BAX (BCL2 associated X, apoptosis regulator): ExTRI2 (3 up, 0 down); PMID 25807793, 23633919, 16357509
- ALPP (alkaline phosphatase, placental): ExTRI2; PMID 29946637
- HMGCR (3-hydroxy-3-methylglutaryl-CoA reductase): ExTRI2; PMID 18774944
- TNFRSF11A (TNF receptor superfamily member 11a): ExTRI2 (4 up, 0 down); PMID 28483017, 29146991
- BBOX1 (gamma-butyrobetaine hydroxylase 1): ExTRI2 (3 up, 0 down); PMID 33931086
- CAT (catalase): ExTRI2; PMID 8479902
- PDGFA (platelet derived growth factor subunit A): ExTRI2, NTNU Curated (11 up, 1 down); PMID 16102021, 21953463, 15668237, 14573617, 11795310, 26483416, 18466769
- MIR29A (microRNA 29a): ExTRI2; PMID 29074464
- IGFL1 (IGF like family member 1): ExTRI2 (2 up, 0 down); PMID 34052325
- MUC2 (mucin 2, oligomeric mucus/gel-forming): ExTRI2; PMID 31632504
- IFITM2 (interferon induced transmembrane protein 2): ExTRI2; PMID 28040064
- LDLR (low density lipoprotein receptor): ExTRI2; PMID 18774944
- HIF1A (hypoxia inducible factor 1 subunit alpha): ExTRI2, TRRUST (6 up, 0 down); PMID 23880760, 29898734, 33430300, 25051115, 7207617, 26702149, 25896712
- MELK (maternal embryonic leucine zipper kinase): ExTRI2; PMID 33931086
- IL6 (interleukin 6): ExTRI2 (2 up, 0 down); PMID 25687411, 38001687
- ASCL2 (achaete-scute family bHLH transcription factor 2): ExTRI2 (3 up, 0 down); PMID 29312609
- MYOD1 (myogenic differentiation 1): ExTRI2; PMID 32991581
- MIR183 (microRNA 183): ExTRI2; PMID 29309750
- CCNE1 (cyclin E1): ExTRI2, NTNU Curated (3 up, 0 down); PMID 22584587, 33968200, 27514407
- NANOG (Nanog homeobox): ExTRI2; PMID 28480051, 36001968
- E2F1 (E2F transcription factor 1): ExTRI2; PMID 31327760
- RP1 (RP1 axonemal microtubule associated): ExTRI2; PMID 31073122
- CXCL8 (C-X-C motif chemokine ligand 8): ExTRI2 (2 up, 0 down); PMID 25687411
- AGGF1 (angiogenic factor with G-patch and FHA domains 1): ExTRI2; PMID 29375300
- CDKN1A (cyclin dependent kinase inhibitor 1A): ExTRI2, NTNU Curated (5 up, 12 down); PMID 19628677, 21383775, 32373958, 22990386, 16357509, 23913682
- VIM (vimentin): ExTRI2 (2 up, 0 down); PMID 36004694, 30473218
- ITGB2 (integrin subunit beta 2): ExTRI2, TRRUST; PMID 22632819
- CCL2 (C-C motif chemokine ligand 2): ExTRI2 (3 up, 0 down); PMID 18670098, 25023776
- ACTA1 (actin alpha 1, skeletal muscle): ExTRI2; PMID 36004694
- SLC2A1 (solute carrier family 2 member 1): ExTRI2; PMID 19671674
- BCL2 (BCL2 apoptosis regulator): ExTRI2 (3 up, 0 down); PMID 35379798, 32685011
- CCND1 (cyclin D1): ExTRI2, TRRUST, GEREDB, NTNU Curated (16 up, 0 down); PMID 19189969, 15077182, 20037604, 16102754, 14726538, 21953463, 32279400, 34367275 and 11 more
- SNAI2 (snail family transcriptional repressor 2): ExTRI2; PMID 38087142
- HOTAIRM1 (HOXA transcript antisense RNA, myeloid-specific 1): ExTRI2; PMID 34615546
- AGTR2 (angiotensin II receptor type 2): ExTRI2 (2 up, 0 down); PMID 32514012
- CHEK1 (checkpoint kinase 1): ExTRI2; PMID 30900384
- RUNX2 (RUNX family transcription factor 2): ExTRI2; PMID 29946637
- RAB5A (RAB5A, member RAS oncogene family): ExTRI2 (2 up, 0 down); PMID 23552075
- NEAT1 (nuclear paraspeckle assembly transcript 1): ExTRI2; PMID 33230443
- PTGS2 (prostaglandin-endoperoxide synthase 2): ExTRI2 (2 up, 0 down); PMID 36923542, 25687411
- AQP3 (aquaporin 3 (Gill blood group)): ExTRI2; PMID 36083020
- NOS2 (nitric oxide synthase 2): ExTRI2, NTNU Curated (3 up, 0 down); PMID 16102021, 28711598, 33044585
- SNHG12 (small nucleolar RNA host gene 12): ExTRI2; PMID 32943987
- SP7 (Sp7 transcription factor): ExTRI2; PMID 29946637
- OCLN (occludin): ExTRI2; PMID 34449209
- KRT5 (keratin 5): ExTRI2; PMID 21566082
- CLDN3 (claudin 3): ExTRI2; PMID 34449209
- SERPINE1 (serpin family E member 1): ExTRI2, GEREDB, NTNU Curated (3 up, 0 down); PMID 10865841, 16102021, 11795310
- CCNB1 (cyclin B1): ExTRI2, TRRUST (4 up, 0 down); PMID 21951574, 27856242, 25051115
- CYP1A1 (cytochrome P450 family 1 subfamily A member 1): ExTRI2 (2 up, 0 down); PMID 33090513
- MIR487A (microRNA 487a): ExTRI2 (2 up, 0 down); PMID 35765275
- MYO9B (myosin IXB): ExTRI2; PMID 28115390
- EPHA2 (EPH receptor A2): ExTRI2; PMID 37063424
- IFITM1 (interferon induced transmembrane protein 1): ExTRI2; PMID 28040064
- FOXO1 (forkhead box O1): ExTRI2, TRRUST (2 up, 1 down); PMID 21487104, 26483416, 21487105
- BIRC5 (baculoviral IAP repeat containing 5): ExTRI2, HTRI, TRRUST, GOA, NTNU Curated, DoRothEA_A (3 up, 0 down); PMID 16595680, 26474386
- NOX4 (NADPH oxidase 4): ExTRI2; PMID 33539225
- GKN1 (gastrokine 1): ExTRI2; PMID 28910443
- CLDN4 (claudin 4): ExTRI2; PMID 33294297
- CDX2 (caudal type homeobox 2): ExTRI2; PMID 31632504
- ACLY (ATP citrate lyase): ExTRI2; PMID 18774944
- PPARG (peroxisome proliferator activated receptor gamma): SIGNOR, NTNU Curated (3 up, 0 down); PMID 16054042
- MAPK1 (mitogen-activated protein kinase 1): ExTRI2; PMID 19411256
- MYBL2 (MYB proto-oncogene like 2): ExTRI2; PMID 36810084
- AKT3 (AKT serine/threonine kinase 3): ExTRI2 (2 up, 0 down); PMID 37130837
- AXL (AXL receptor tyrosine kinase): ExTRI2; PMID 36042208
- MAP3K5 (mitogen-activated protein kinase kinase kinase 5): ExTRI2; PMID 23633919
- CASC15 (cancer susceptibility 15): ExTRI2; PMID 30389133
- CARD11 (caspase recruitment domain family member 11): ExTRI2 (2 up, 0 down); PMID 37602310
- LINC00665 (long independently transcribed non-coding RNA 665): ExTRI2; PMID 36016468
- SIRT6 (sirtuin 6): ExTRI2; PMID 35249460
- RAD51 (RAD51 recombinase): ExTRI2 (2 up, 0 down); PMID 31327760, 37702443
- FYN (FYN proto-oncogene, Src family tyrosine kinase): ExTRI2 (3 up, 0 down); PMID 26786295
- TGFB1 (transforming growth factor beta 1): ExTRI2; PMID 38001687, 36004694, 35457114, 19684017
- FUS (FUS DNA/RNA binding protein): ExTRI2 (2 up, 0 down); PMID 35073911, 36224562
- EPPK1 (epiplakin 1): ExTRI2 (4 up, 0 down); PMID 33827480
- IFITM3 (interferon induced transmembrane protein 3): ExTRI2; PMID 28040064
- MMP9 (matrix metallopeptidase 9): ExTRI2, TRRUST, NTNU Curated (3 up, 1 down); PMID 18617520, 34367275, 30473218, 38217587
- FGFBP1 (fibroblast growth factor binding protein 1): ExTRI2, TRRUST, DoRothEA_A (12 up, 0 down); PMID 20484041, 22632819, 38087142, 16184550, 19668233, 22045023, 19411256, 28437471 and 2 more
- STK24 (serine/threonine kinase 24): ExTRI2 (2 up, 0 down); PMID 37181807
- COQ8B (coenzyme Q8B): ExTRI2 (4 up, 0 down); PMID 33033902
- ERBB2 (erb-b2 receptor tyrosine kinase 2): ExTRI2; PMID 34737261
- CHEK2 (checkpoint kinase 2): ExTRI2; PMID 30900384
- HAVCR1 (hepatitis A virus cellular receptor 1): ExTRI2; PMID 36358467
- F3 (coagulation factor III, tissue factor): GEREDB; PMID 10865841
- LCN2 (lipocalin 2): ExTRI2; PMID 36358467
- IGFL2 (IGF like family member 2): ExTRI2 (2 up, 0 down); PMID 34052325
- ICAM1 (intercellular adhesion molecule 1): GEREDB; PMID 16500892
- ITGB1 (integrin subunit beta 1): ExTRI2; PMID 23552075
- CDK4 (cyclin dependent kinase 4): ExTRI2; PMID 32373958
- MIR27A (microRNA 27a): ExTRI2; PMID 29782853
- FAS (Fas cell surface death receptor): ExTRI2; PMID 25807793
- HMGCS2 (3-hydroxy-3-methylglutaryl-CoA synthase 2): ExTRI2; PMID 18774944
- CD55 (CD55 molecule (Cromer blood group)): GEREDB, NTNU Curated (2 up, 0 down); PMID 18435741
- EGR1 (early growth response 1): ExTRI2, NTNU Curated (4 up, 0 down); PMID 16102021, 10865841, 11795310
- TNFAIP2 (TNF alpha induced protein 2): ExTRI2 (4 up, 0 down); PMID 26189798, 30145807
- PDGFB (platelet derived growth factor subunit B): ExTRI2, GEREDB, NTNU Curated (3 up, 0 down); PMID 14711826, 16102021
- H2AX (H2A.X variant histone): ExTRI2; PMID 30900384
- DANCR (differentiation antagonizing non-protein coding RNA): ExTRI2 (6 up, 0 down); PMID 34548487, 34233586
- DHCR24 (24-dehydrocholesterol reductase): ExTRI2; PMID 23050906
- MAP2K7 (mitogen-activated protein kinase kinase 7): ExTRI2 (2 up, 0 down); PMID 26480897
- CCL28 (C-C motif chemokine ligand 28): ExTRI2 (3 up, 0 down); PMID 37394140
- ALPI (alkaline phosphatase, intestinal): ExTRI2 (4 up, 0 down); PMID 26092983, 25037223
- CTNNB1 (catenin beta 1): ExTRI2 (3 up, 0 down); PMID 25683913, 31388510
- HNF4A (hepatocyte nuclear factor 4 alpha): ExTRI2; PMID 25683913, 32332020
- MDM2 (MDM2 proto-oncogene): ExTRI2 (4 up, 0 down); PMID 37532224, 30271790
- CDT1 (chromatin licensing and DNA replication factor 1): ExTRI2, NTNU Curated (2 up, 0 down); PMID 21566082
- HDAC1 (histone deacetylase 1): ExTRI2; PMID 33981482
- ABCB1 (ATP binding cassette subfamily B member 1): ExTRI2; PMID 29898734
- CXCL12 (C-X-C motif chemokine ligand 12): ExTRI2; PMID 35425965
- COL11A2 (collagen type XI alpha 2 chain): ExTRI2; PMID 26480897
- TSPEAR-AS2 (TSPEAR antisense RNA 2): ExTRI2 (2 up, 0 down); PMID 33294297

Repressed targets (42):
- MAOB (monoamine oxidase B): ExTRI2, NTNU Curated (0 up, 4 down); PMID 11259630, 15279563
- CDCA5 (cell division cycle associated 5): ExTRI2 (2 up, 1 down); PMID 37247719
- DCTN6 (dynactin subunit 6): ExTRI2 (1 up, 5 down); PMID 36509121, 25970772, 23913682, 26419610, 16184550
- IL1B (interleukin 1 beta): ExTRI2; PMID 38001687, 34217701
- CDH2 (cadherin 2): ExTRI2 (1 up, 1 down); PMID 30473218, 38217587
- SNAI1 (snail family transcriptional repressor 1): ExTRI2 (1 up, 2 down); PMID 38217587, 30473218
- LTF (lactotransferrin): ExTRI2, NTNU Curated (0 up, 2 down); PMID 10572182
- SOX9 (SRY-box transcription factor 9): NTNU Curated (0 up, 2 down); PMID 23266329, 24440658
- CDKN2A (cyclin dependent kinase inhibitor 2A): ExTRI2; PMID 31327760
- SOX4 (SRY-box transcription factor 4): ExTRI2 (2 up, 1 down); PMID 24401325, 31053577
- FOXA1 (forkhead box A1): NTNU Curated (0 up, 2 down); PMID 23266329
- GJA1 (gap junction protein alpha 1): ExTRI2; PMID 33294297
- CDKN1B (cyclin dependent kinase inhibitor 1B): ExTRI2 (0 up, 2 down); PMID 25970772, 31073122
- MYC (MYC proto-oncogene, bHLH transcription factor): ExTRI2, GEREDB, NTNU Curated (5 up, 4 down); PMID 19684017, 19569049, 32279400, 32245249, 31724223, 24931571
- FGF2 (fibroblast growth factor 2): ExTRI2; PMID 29946637
- NFKBIA (NFKB inhibitor alpha): ExTRI2 (1 up, 1 down); PMID 33981482
- CTSD (cathepsin D): ExTRI2; PMID 19569049
- CDKN2B (cyclin dependent kinase inhibitor 2B): ExTRI2, TRRUST, NTNU Curated (2 up, 6 down); PMID 19419955, 19056724, 31724223, 24931571, 16184550
- SOX17 (SRY-box transcription factor 17): NTNU Curated; PMID 20980403
- TNFSF13B (TNF superfamily member 13b): ExTRI2 (0 up, 3 down); PMID 31178864
- GPX4 (glutathione peroxidase 4): ExTRI2; PMID 37890360
- KIF1A (kinesin family member 1A): ExTRI2 (1 up, 1 down); PMID 35033353
- CFTR (CF transmembrane conductance regulator): ExTRI2; PMID 29572268
- MIR338 (microRNA 338): ExTRI2 (0 up, 2 down); PMID 35033353
- DUSP1 (dual specificity phosphatase 1): ExTRI2 (3 up, 2 down); PMID 19411256
- NKX3-1 (NK3 homeobox 1): ExTRI2; PMID 35765275
- KLF4 (KLF transcription factor 4): ExTRI2, GEREDB, NTNU Curated (0 up, 4 down); PMID 12087155
- GSTP1 (glutathione S-transferase pi 1): GEREDB, NTNU Curated (0 up, 2 down); PMID 12186428
- TAGLN (transgelin): ExTRI2, NTNU Curated (1 up, 1 down); PMID 10954723, 26102029
- NOTCH1 (notch receptor 1): ExTRI2, TRRUST, DoRothEA_A (3 up, 2 down); PMID 21868761, 29902455, 30241935
- ZEB1 (zinc finger E-box binding homeobox 1): ExTRI2; PMID 34233586
- IGF1 (insulin like growth factor 1): ExTRI2 (0 up, 4 down); PMID 32546700
- BECN1 (beclin 1): ExTRI2 (1 up, 6 down); PMID 31534497, 37284453, 35073911
- MYOCD (myocardin): ExTRI2, NTNU Curated (0 up, 2 down); PMID 24060351
- GADD45A (growth arrest and DNA damage inducible alpha): ExTRI2; PMID 33230443
- PROM1 (prominin 1): ExTRI2 (2 up, 1 down); PMID 26176896
- CD44 (CD44 molecule (IN blood group)): ExTRI2 (2 up, 1 down); PMID 26176896
- ABCG2 (ATP binding cassette subfamily G member 2 (JR blood group)): ExTRI2, NTNU Curated (1 up, 3 down); PMID 20639455, 23262099
- CASP3 (caspase 3): ExTRI2 (2 up, 2 down); PMID 26480897, 28789420, 33090513, 25051115
- ESR1 (estrogen receptor 1): ExTRI2; PMID 19569049
- TP53 (tumor protein p53): ExTRI2; PMID 37130837
- CDH1 (cadherin 1): ExTRI2 (2 up, 3 down); PMID 21687740, 36004694, 38217587, 30473218, 26097551

Targets with no sign in the literature, given a positive sign by the database's default rules (29):
- CAV1 (caveolin 1): ExTRI2; PMID 29211809
- GSTM1 (glutathione S-transferase mu 1): ExTRI2; PMID 30038712
- EGFR (epidermal growth factor receptor): ExTRI2; PMID 33158848
- TOX2 (TOX high mobility group box family member 2): ExTRI2; PMID 29471430
- NPEPPS (aminopeptidase puromycin sensitive): ExTRI2; PMID 32245249
- CASP7 (caspase 7): ExTRI2; PMID 30289973
- CCAT1 (colon cancer associated transcript 1): ExTRI2; PMID 34707247
- PVT1 (Pvt1 oncogene): ExTRI2; PMID 28728223
- AFDN (afadin, adherens junction formation factor): ExTRI2; PMID 35073911
- PIM1 (Pim-1 proto-oncogene, serine/threonine kinase): ExTRI2; PMID 17603560
- MYH11 (myosin heavy chain 11): TRRUST; PMID 12707992
- CCR5 (C-C motif chemokine receptor 5): ExTRI2; PMID 28934010
- CEBPA (CCAAT enhancer binding protein alpha): NTNU Curated; PMID 18391014
- REG1A (regenerating family member 1 alpha): NTNU Curated; PMID 24440658
- LAMA1 (laminin subunit alpha 1): NTNU Curated; PMID 14634001
- BAP1 (BRCA1 associated deubiquitinase 1): ExTRI2; PMID 26419610
- GPRC5A (G protein-coupled receptor class C group 5 member A): ExTRI2; PMID 16184550
- MYH14 (myosin heavy chain 14): GEREDB, NTNU Curated; PMID 10865841
- KRT16 (keratin 16): ExTRI2; PMID 35022570
- RHOA (ras homolog family member A): ExTRI2; PMID 28115390
- GSK3B (glycogen synthase kinase 3 beta): ExTRI2; PMID 31002531
- MTOR (mechanistic target of rapamycin kinase): ExTRI2; PMID 31467112, 33516665
- ERBB3 (erb-b2 receptor tyrosine kinase 3): ExTRI2; PMID 35302851
- AKT2 (AKT serine/threonine kinase 2): ExTRI2; PMID 34548487
- ITGA6 (integrin subunit alpha 6): ExTRI2; PMID 16184550
- GRHL3 (grainyhead like transcription factor 3): NTNU Curated; PMID 21803035
- ZEB2 (zinc finger E-box binding homeobox 2): ExTRI2; PMID 32965165
- LY6D (lymphocyte antigen 6 family member D): ExTRI2; PMID 35022570
- DSG2 (desmoglein 2): ExTRI2; PMID 28864500
